Caption: Chimeric antigen receptor T-mediated tumor cytotoxicity through three apoptotic pathways. A: Perforin-granzyme degranulation pathway: Chimeric antigen receptor (CAR) T cells recognize antigen-positive tumor cells through CAR-tumor-associated antigen binding, resulting in perforin and granzyme release driven targeted cell death; B: Cytokine-Mediated Pathway: Cytokine (e.g., interferon-gamma) secretion (here, due to the secondary cytokine transgene expression after nuclear factor of activated T cells-included CAR activation) sensitizes the stromal cells in the tumor microenvironment (TME). It upregulates complementary receptor expression and proper stromal targeting through ligand-receptor engagement; C: Death receptor-ligand [Fas/Fas ligand (FasL) Pathway: Antigen loss of tumor cells inside TME can be targeted using the death receptor-ligand engagement, through the formation of the FasL-receptor complex. CAR: Chimeric antigen receptor; IFN-γ: Interferon-gamma; NFAT: Nuclear factor of activated T cells; FasL: Fas ligand
Paper: Chimeric antigen receptor T cell therapy: Revolutionizing cancer treatment. Samarah Arjumand, et al. World J Clin Oncol. 2025 Nov 24;16(11). PMC12678908, F4
Pathway figure: Chimeric antigen receptor T-mediated tumor cytotoxicity through three apoptotic pathways
